Regulated entity: SOX8
Type: protein
Organism: Homo sapiens
Identifier: P57073
Protein name: Transcription factor SOX-8

Curated causal relations that act on it:
1. AURKA (Aurora kinase A) up-regulates the activity of SOX8 by phosphorylation at Ser327 (SAPSASAsPTETGPP).
  Evidence (PMID 32550913; Homo sapiens, immature ovarian follicle): We showed for the first time that Aurora-A interacts directly with SOX8 and phosphorylates the protein at Ser327 to further regulate the SOX8/FOXK1 axis, which modulates cell senescence and glycolysis, ultimately leading to cisplatin resistance.
  Evidence (PMID 32550913; Homo sapiens): Therefore, Aurora-A not only directly phosphorylates SOX8 but also promotes SOX8 transcription indirectly by regulating c-Myc protein.